Reaction: H(+) + (S)-(-)-citronellal + NADPH = NADP(+) + (+)-isomenthol
Mass and charge balanced.

The same reaction in each source database:
- ModelSEED: NADP + (+)-isomenthol = NADPH + H+ + (S)-(-)-Citronellal

Names: alcohol dehydrogenase [NAD(P)+]; ALCOHOL-DEHYDROGENASE-NADP+-RXN.c.metaexp.CPD-4944_CPD-7986_NADP_NADPH; alcohol dehydrogenase [NAD(P)]; alcohol:NAD(P)+ oxidoreductase; aldehyde reductase (NADPH/NADH); retinal reductase; alcohol dehydrogenase [NAD(P)(+)]
EC numbers: 1.1.1.71 (alcohol dehydrogenase [NAD(P)(+)])
Source identifiers: ModelSEED rxn36061
MetaNetX MNXR181395
